SynGO synapse annotation of DOCK1
GO-CAM causal activity model. Organism: Homo sapiens.
Rationale: Figure 1b, 3e: immunofluorescence imaging of hippocampal neurons stained for endogenous Dock180 (DOCK1) and PSD95 (DLG4) showed partial co-localization. Stainings of Dock180 were apposed to presynaptic synapsin-1 (SYN1). Overexpressed FLAG-Dock180 localized to dendrites and spines. Figure 4: ELMO and Dock180 (DOCK1) form a complex in hippocampal neurons and function through activating Rac1. Overexpressed Dock180 increased spinogenesis. Figure 5-7: RhoG is required for spine formation, its activation leads to increased spine head size and functions through the ELMO1/Dock180/Rac pathway.. Experimental description: M&M: "Neuronal Culture and Transfection - Hippocampal neuron cultures were prepared from embryonic day 19 rat embryos as described previously" antibody: rabbit polyclonal anti-Dock180 (1:1000, provided by Dr. Matsuda) goat polyclonal anti-Dock180 antibodies (1:100, N19 and C19, Santa Cruz Biotechnology) rabbit polyclonal anti-ELMO1 (1:1000, provided by Dr. Ravichandran) goat polyclonal anti-ELMO1 (1:2000, Abcam) plasmids: "FLAG-Dock180, Dock180-ISP, RhoG, and ELMO constructs were kindly provided by Kodi Ravichandran and have been described previously (24, 25, 33)." PMID:12134158 which ultimately leads to PMID:8657152 --> Nucleotide BLAST confirms the human gene DOCK1 was targeted. BLAST of the protein sequence in PMID:8657152 Figure 2 yields uniprot accession Q14185 (human DOCK1). The uniprot database currently does not contain a record for Rat DOCK1, so instead of annotating the endogenous protein we annotate the overexpressed species (human).

Annotated activities:
1. activity of DOCK1 [PMID 21900250]
   occurs in: postsynapse (part of glutamatergic synapse (part of hippocampal formation)) [PMID 21900250]

Gene products: DOCK1